microRNA: hsa-miR-548ap-3p
Species: Homo sapiens
Database: miRTarBase
Content: experimentally tested microRNA to target interactions; genes are those of the organism named

Weak evidence from HITS-CLIP, PMID 19536157 (7):
RWDD2A TADA3 TMTC1 PPP1CB POU6F2 KLHL30 NCKAP1

Weak evidence from HITS-CLIP, PMID 21572407 (2):
CDC6, GK5

Weak evidence from HITS-CLIP, PMID 23313552 (6):
BCAR1, DYRK2, GID4, GLRX2, SNX2, SOD2

Weak evidence from HITS-CLIP, PMID 23824327 (36):
POU2F1, RNF115, MAGEF1, CDK12, PCK1, NOL9, SALL1, SLC30A4, SLC30A1, CYRIA, NOP53, CEP128, ZNF639, AP3B1, RAP2B, SERBP1, ZNF518B, XKR4, ZNF665, ASH1L, PTGR3, ZCCHC9, ADAT2, PLEKHG7, MYOZ3,
CTNNA3, AAGAB, EDIL3, BTBD3, TRA2B, PTPN11, FZD10, GABRA4, MAP3K9, TGIF2, SLC30A3

Weak evidence from HITS-CLIP, PMID 24906430 (2):
NKTR PIWIL2

Weak evidence from HITS-CLIP, PMID 27418678 (3):
- AAK1 (AP2 associated kinase 1)
- CCNI2 (cyclin I family member 2)
- LANCL3 (LanC like family member 3)

Weak evidence from HITS-CLIP, PMID 28735896 (1):
AFF2

Weak evidence from PAR-CLIP, PMID 20371350 (20):
- CELF2 (CUGBP Elav-like family member 2)
- CDKN2AIP (CDKN2A interacting protein)
- DKK3 (dickkopf Wnt signaling pathway inhibitor 3)
- ZNF678 (zinc finger protein 678)
- SLC24A4 (solute carrier family 24 member 4)
- CADM2 (cell adhesion molecule 2)
- MYBL1 (MYB proto-oncogene like 1)
- ANP32E (acidic nuclear phosphoprotein 32 family member E)
- PHF19 (PHD finger protein 19)
- MIDN (midnolin)
- NUCLEOLIN (nucleolin multifunctional protein)
- THYN1 (thymocyte nuclear protein 1)
- GRPEL2 (GrpE like 2, mitochondrial)
- IGFBP5 (insulin like growth factor binding protein 5)
- PRELID3B (PRELI domain containing 3B)
- KLHL15 (kelch like family member 15)
- SIX4 (SIX homeobox 4)
- RREB1 (ras responsive element binding protein 1)
- GAL3ST3 (galactose-3-O-sulfotransferase 3)
- SON (SON DNA and RNA binding protein)

Weak evidence from PAR-CLIP, PMID 21572407 (22):
ARF1, BUB1, CDC27, CDK5R1, EIF5A, EIF5AL1, ETS2, FEM1A, HNRNPA1, HSBP1, MFF, NWD1, OPHN1, PITPNC1, PLEKHA3, PURB, ROBO1, SHISA9, TAF13, TFAP2C, TNRC6C, TSPAN3

Weak evidence from PAR-CLIP, PMID 22012620 (22):
ANGEL2 ARHGAP15 CABLES1 CBX7 CD300E COL4A3 EXOC8 FBLN2 GPR85 HNRNPD ITPKB KDR KLF2 PDE5A PSD3 RAB33B SMTN SYNM TBC1D22B TMX3 TRPV2 ZNF431

Weak evidence from PAR-CLIP, PMID 22100165 (8):
- LMOD3 (leiomodin 3)
- ZC3H12C (zinc finger CCCH-type containing 12C)
- HMX3 (H6 family homeobox 3)
- ARL5B (ARF like GTPase 5B)
- ZNF652 (zinc finger protein 652)
- KCNB1 (potassium voltage-gated channel subfamily B member 1)
- NR5A2 (nuclear receptor subfamily 5 group A member 2)
- CEBPG (CCAAT enhancer binding protein gamma)

Weak evidence from PAR-CLIP, PMID 22291592 (3):
- ZNF460 (zinc finger protein 460)
- TMEM237 (transmembrane protein 237)
- CDK1 (cyclin dependent kinase 1)

Weak evidence from PAR-CLIP, PMID 23446348 (16):
RNF11, MBNL3, FBXL13, ID4, PNISR, MIER3, AJAP1, COX6B1, PCGF2, RPP14, ZNF354B, MAT2A, PPP2R2A, ARIH1, KIF23, XRCC3

Weak evidence from PAR-CLIP, PMID 23592263 (19):
ACTB, AKAP11, ANKEF1, ATP6V0B, CEP120, CITED2, CTTN, DNALI1, HMGN2, INHBA, NKAPD1, POLR2D, PPP2R2B, SFT2D2, SLC38A9, VMA22, YPEL2, YWHAZ, ZNF385A

Weak evidence from PAR-CLIP, PMID 23708386 (1):
- TRIM24 (tripartite motif containing 24)

Weak evidence from PAR-CLIP, PMID 24398324 (2):
- CHD4 (chromodomain helicase DNA binding protein 4)
- TXNIP (thioredoxin interacting protein)

Weak evidence from PAR-CLIP, PMID 26701625 (4):
E2F6, ARHGAP35, HYCC1, PTPA

Weak evidence from PAR-CLIP, PMID 27292025 (6):
SLC24A3 SLC28A1 SAMD5 OTULIN RIPPLY3 FBXO21
